Organism: Mus musculus
Source: TRRUST v2
Content: regulatory links found by sentence-based text mining and checked by hand

Activated targets (1):
- Frzb (frizzled-related protein): PMID 22491945

Transcription factor: Bcl11a (BCL11 transcription factor A)
